Gasoline
Rattus norvegicus, Comparative Toxicogenomics Database, MeSH D005742

Gasoline results in increased expression of protein:
- Acox1, Cyp4a1 (PMID 22585588)

Interactions in context:
- Gasoline results in increased expression of and results in increased activity of ACOX1 protein (PMID 22585588)
